Galactosylceramide biosynthesis in Homo sapiens (Human)

Class: Sphingolipid metabolism

Member: Fatty acid 2-hydroxylase, gene FA2H, UniProt Q7L5A8, EC 1.14.18.-
  a 1,2-saturated fatty acid + 2 Fe(II)-[cytochrome b5] + O2 + 2 H(+) => a (R)-2-hydroxy fatty acid + 2 Fe(III)-[cytochrome b5] + H2O [RHEA:38855] PMID:22517924, PMID:15337768, PMID:15863841, PMID:17355976
  hexadecanoate + 2 Fe(II)-[cytochrome b5] + O2 + 2 H(+) => (R)-2-hydroxyhexadecanoate + 2 Fe(III)-[cytochrome b5] + H2O [RHEA:38551] PMID:22517924, PMID:15337768
  octadecanoate + 2 Fe(II)-[cytochrome b5] + O2 + 2 H(+) => (R)-2-hydroxyoctadecanoate + 2 Fe(III)-[cytochrome b5] + H2O [RHEA:39815] PMID:15337768
  docosanoate + 2 Fe(II)-[cytochrome b5] + O2 + 2 H(+) => 2-hydroxydocosanoate + 2 Fe(III)-[cytochrome b5] + H2O [RHEA:39819] PMID:15337768
  tetracosanoate + 2 Fe(II)-[cytochrome b5] + O2 + 2 H(+) => (R)-2-hydroxytetracosanoate + 2 Fe(III)-[cytochrome b5] + H2O [RHEA:38559] PMID:15337768, PMID:15863841, PMID:17355976
  Cofactors: Zn(2+)
  Location: Endoplasmic reticulum membrane; Multi-pass membrane protein. Microsome membrane; Multi-pass membrane protein
  Evidence for the pathway: experimental (PMID:22517924)
Member: 2-hydroxyacylsphingosine 1-beta-galactosyltransferase, gene UGT8, UniProt Q16880, EC 2.4.1.47
  an N-acylsphing-4-enine + UDP-alpha-D-galactose => a beta-D-galactosyl-(1<->1')-N-acylsphing-4-enine + UDP + H(+) [RHEA:13093]
  an N-acyl-sphingoid base + UDP-alpha-D-galactose = a beta-D-Gal-(1<->1')-ceramide + UDP + H(+) [RHEA:48344] PMID:9125199
  N-(2-hydroxy-hexanoyl)-sphing-4-enine + UDP-alpha-D-galactose => N-(2-hydroxy-hexanoyl)-beta-D-galactosyl-sphing-4-enine + UDP + H(+) [RHEA:43400]
  N-(2-hydroxy-hexanoyl)-sphinganine + UDP-alpha-D-galactose => N-(2-hydroxyhexanoyl)-beta-D-galactosylsphinganine + UDP + H(+) [RHEA:43404]
  Location: Membrane; Single-pass membrane protein. Endoplasmic reticulum
  Function: Catalyzes the transfer of galactose to ceramide, a key enzymatic step in the biosynthesis of galactocerebrosides, which are abundant sphingolipids of the myelin membrane of the central nervous system and peripheral nervous system (PubMed:9125199). Galactosylates both hydroxy- and non-hydroxy fatty acid-containing ceramides and diglycerides (By similarity).
  Evidence for the pathway: experimental (PMID:9125199)
